EC 2.7.4.24: diphosphoinositol-pentakisphosphate kinase (BRENDA) (part 1 of 2)
Reaction: ATP + 1D-myo-inositol 5-diphosphate 1,2,3,4,6-pentakisphosphate = ADP + 1D-myo-inositol 1,5-bis(diphosphate) 2,3,4,6-tetrakisphosphate
Class: Transferases > Transferring phosphorus-containing groups > Phosphotransferases with a phosphate group as acceptor
Synonyms: diphospho-myo-inositol pentakisphosphate 5-kinase, diphosphoinositol pentakisphosphate kinase, diphosphoinositol pentakisphosphate kinase 2, IP7 kinase, kinase (phosphorylating), diphosphoinositol 1,2,3,4,5-pentakisphosphate 5-, More, PP-InsP5 kinase, PP-IP5 kinase, PPIP5K, PPIP5K1, PPIP5K2, VIP, VIP1, VIP2
MetaCyc pathways: inositol diphosphates biosynthesis

Protein in Homo sapiens: PPIP5K2 (O43314), PPIP5K1 (Q6PFW1) (PPIP5K2 (O43314): VIP2; PPIP5K1 (Q6PFW1): VIP1) [Fridy 2007]; PPIP5K1 (Q6PFW1) [Choi 2007]; studied in [Lin 2009]; PPIP5K2 (O43314) [Weaver 2013, Baughman 2016]; PPIP5K2 (O43314) (isoform PPIP5K2) [Riley 2012]; PPIP5K2 (O43314) (isozyme PPIP5K2) [Wang 2014]; PPIP5K1 (Q6PFW1) (cf. EC 2.7.4.21) [Nair 2018]; PPIP5K2 (O43314), PPIP5K1 (Q6PFW1) (PPIP5K2 (O43314): isoform PPIP5K2; PPIP5K1 (Q6PFW1): isoform PPIP5K1) [Gu 2017]; PPIP5K2 (O43314) (cf. EC 2.7.4.21) [Yousaf 2018]; PPIP5K2 (O43314) (isoform PPIP5K2, cf. EC 2.7.4.21) [An 2019]
Natural substrates and products in Homo sapiens: ATP + 1D-myo-inositol 5-diphosphate pentakisphosphate -> ADP + 1D-myo-inositol bisdiphosphate tetrakisphosphate [Fridy 2007]; VIP1 also performs the reaction of EC 2.7.4.21 [Fridy 2007]; VIP2 also performs the reaction of EC 2.7.4.21 [Fridy 2007]; ATP + 1D-myo-inositol 5-diphosphate pentakisphosphate -> ADP + 1D-myo-inositol bisdiphosphate tetrakisphosphate ((PP)2-InsP4 synthesis pathway, overview) [Choi 2007]; 1-diphospho-1D-myo-inositol 2,3,4,5,6-pentakisphosphate + ATP -> 1,5-bisdiphospho-1D-myo-inositol 2,3,4,6-tetrakisphosphate + ADP [Lin 2009]; 3-diphospho-1D-myo-inositol 1,2,4,5,6-pentakisphosphate + ATP -> 3,5-bisdiphospho-1D-myo-inositol 1,2,4,6-tetrakisphosphate + ADP [Lin 2009]; 5-diphospho-1D-myo-inositol 1,2,3,4,6-pentakisphosphate + ATP -> 3,5-bisdiphospho-1D-myo-inositol 1,2,4,6-tetrakisphosphate + ADP [Lin 2009]; ATP + 1D-myo-inositol 5-diphosphate 1,2,3,4,6-pentakisphosphate -> ADP + 1D-myo-inositol 1,5-bis(diphosphate) 2,3,4,6-tetrakisphosphate [Wang 2014, Baughman 2016]; ATP + 1D-myo-inositol hexakisphosphate -> ADP + 1D-myo-inositol 1-diphosphate 2,3,4,5,6-pentakisphosphate [Wang 2014]
Substrates and products in Homo sapiens: ATP + 1D-myo-inositol 5-diphosphate pentakisphosphate -> ADP + 1D-myo-inositol bisdiphosphate tetrakisphosphate [Choi 2007]; recombinant Vip1 kinase domain catalyzes 5-diphospho-1D-myo-inositol (1,2,3,4,6)pentakisphosphate formation from inositol hexakisphosphate. NMR substrate and product analysis, overview [Lin 2009]; ADP + 1,5-bis-diphospho-1D-myo-inositol 2,3,4,6-tetrakisphosphate <=> ATP + 5-diphospho-1D-myo-inositol 1,2,3,4,6-pentakisphosphate [Weaver 2013]; ADP + 1-diphospho-1D-myo-inositol 2,3,4,5,6-pentakisphosphate <=> ATP + 1D-myo-inositol hexakisphosphate [Weaver 2013]; ATP + 5-diphospho-1D-myo-inositol 1,2,3,4,6-pentakisphosphate <=> ADP + 1,5-bis-diphospho-1D-myo-inositol 2,3,4,6-tetrakisphosphate [Weaver 2013]; the bifunctional enzyme also catalyzes the reaction of EC 2.7.4.21, InsP6 kinase. The enzyme exhibits an unusual, nonproductive, substrate-stimulated ATPase activity, that is stimulated by the natural substrates and by 5-O-alpha-phosphonoacetyl-myo-inositol 1,2,3,4,6-pentakisphosphate and 2-O-benzyl-5-O-alpha-phosphonoacetyl-myo-inositol 1,3,4,6-tetrakisphosphate. It also shows 1,5-[PP]2-InsP4 dephosphorylation activity. The enzyme has two adjacent ligand-binding sites, the architecture of this second ligand-binding site is represented by a deep cleft, which is walled on one side by K53, K54, and K103. The opposite face is formed from R213, and a loop created from residues E192 to H194 [Wang 2014]; ADP + 1D-myo-inositol 1,5-bis(diphosphate) 2,3,4,6-tetrakisphosphate -> ATP + 1D-myo-inositol 5-diphosphate 1,2,3,4,6-pentakisphosphate [Nair 2018]; ATP + 1D-myo-inositol 5-diphosphate 1,2,3,4,6-pentakisphosphate <=> ADP + 1D-myo-inositol 1,5-bis(diphosphate) 2,3,4,6-tetrakisphosphate [Nair 2018, An 2019]; enzyme additionally catalyzes the reaction of EC 2.7.4.21, i.e. conversion of 1D-myo-inositol hexakisphosphate to 5-diphospho-1D-myo-inositol 1,2,3,4,6-pentakisphosphate. The kinase activities toward 1D-myo-inositol hexakisphosphate are 4fold lower than the kinase activites toward -diphospho-1D-myo-inositol 1,2,3,4,6-pentakisphosphate [Gu 2017]; ADP + 1D-myo-inositol 1,5-bis(diphosphate) 2,3,4,6-tetrakisphosphate -> ATP + 1D-myo-inositol 5-diphosphate 1,2,3,4,6-pentakisphosphate (i.e. non-natural enantiomer of 1D-myo-inositol 1,5-bis(diphosphate) 2,3,4,6-tetrakisphosphate) [An 2019]
Cofactors in Homo sapiens: ATP [Fridy 2007, Choi 2007, Lin 2009, Wang 2014]
Metals and ions in Homo sapiens: Mg2+ [Fridy 2007]; Mg2+ (required) [Lin 2009, Wang 2014]
Activators (+) in Homo sapiens: activation of recombinant PPIP5K1 by hyperosmotic stress in HEK-293 cells [Choi 2007]; 2,5-O-benzyl-myo-inositol 1,3,4,6-tetrakisphosphate (activates the ATP hydrolysis activity and inhibits the InsP6 kinase activity of the enzyme) [Wang 2014]; 2-O-aminoethyl-myo-inositol 1,2,3,4,6-pentakisphosphate [Wang 2014]; 2-O-benzoyl-myo-inositol 1,2,3,4,6-pentakisphosphate [Wang 2014]; 2-O-benzyl-5-O-alpha-phosphonoacetyl-myo-inositol 1,3,4,6-tetrakisphosphate (stimulates ATP hydrolysis 9fold) [Wang 2014]; 2-O-benzyl-5-O-diphosphate-myo-inositol 1,3,4,6-tetrakisphosphate [Wang 2014]; 2-O-benzyl-myo-inositol 1,2,3,4,6-pentakisphosphate [Wang 2014]; 2-O-butanoyl-myo-inositol 1,2,3,4,6-pentakisphosphate [Wang 2014]; 5-O-alpha-diphosphate-myo-inositol 1,3,4,6-tetrakisphosphate [Wang 2014]; 5-O-alpha-phoshonoacetyl-myo-inositol 1,3,4,6-tetrakisphosphate [Wang 2014]; 5-O-alpha-phosphonoacetyl-myo-inositol 1,2,3,4,6-pentakisphosphate (stimulates ATP hydrolysis 5fold) [Wang 2014]; synthesis and effects of inositol phosphates and analogues upon ATPase activity, overview. The compounds are also inhibitors of [PP]2-InsP4 dephosphorylation. Binding structures, overview [Wang 2014]; PtdIns(4,5)P2 (increases net 1D-myo-inositol 5-diphosphate 1,2,3,4,6-pentakisphosphate kinase activity 5fold) [Nair 2018]
Inhibitors (-) in Homo sapiens: isoform PPIP5K2 is insensitive to physiological changes in either [AMP] or [ATP]/[ADP] ratios [Weaver 2013]; 2-O-benzyl-5-(phosphonoacetic acid ester)-1D-myo-inositol tetrakisphosphate [Riley 2012]; 5-(phosphonoacetic acid ester)-1D-myo-inositol pentakisphosphate (most potent inhibitor) [Riley 2012]; 5-(phosphonoacetic acid ester)-1D-myo-inositol tetrakisphosphate [Riley 2012]; 2,5-O-benzyl-myo-inositol 1,3,4,6-tetrakisphosphate (activates the ATP hydrolysis activity and inhibits the PPIP5K2 activity and InsP6 kinase activity, and the 1,5-[PP]2-InsP4 dephosphorylation activity of the enzyme. The compound can inhibit inositol phosphate kinase activity without occupying the catalytic site) [Wang 2014]; 2-O-benzyl-5-O-alpha-phosphonoacetyl-myo-inositol 1,3,4,6-tetrakisphosphate (stimulates ATP hydrolysis 9fold, but inhibits 1,5-[PP]2-InsP4 dephosphorylation activity of the enzyme. The compound can inhibit inositol phosphate kinase activity without occupying the catalytic site) [Wang 2014]; 2-O-benzyl-5-O-diphosphate-myo-inositol 1,3,4,6-tetrakisphosphate (activates ATP hydrolysis activity but inhibits 1,5-[PP]2-InsP4 dephosphorylation activity of the enzyme) [Wang 2014]; 2-O-benzyl-myo-inositol 1,2,3,4,6-pentakisphosphate (activates ATP hydrolysis activity but inhibits 1,5-[PP]2-InsP4 dephosphorylation activity of the enzyme) [Wang 2014]; 5-O-alpha-diphosphate-myo-inositol 1,3,4,6-tetrakisphosphate (activates ATP hydrolysis activity but inhibits 1,5-[PP]2-InsP4 dephosphorylation activity of the enzyme) [Wang 2014]; 5-O-alpha-phosphonoacetyl-myo-inositol 1,2,3,4,6-pentakisphosphate (stimulates ATP hydrolysis 5fold, but inhibits 1,5-[PP]2-InsP4 dephosphorylation activity of the enzyme) [Wang 2014]; synthesis and effects of inositol phosphates and analogues upon ATPase activity, overview. The compounds are also inhibitors of [PP]2-InsP4 dephosphorylation. Binding structures, overview [Wang 2014]; C8-PtdIns(4,5)P2 (0.05 mM, inhibits 1D-myo-inositol 1,5-bis(diphosphate) 2,3,4,6-tetrakisphosphate dephosphorylation by approximately 60%) [Nair 2018]; phosphate (1D-myo-inositol 5-diphosphate 1,2,3,4,6-pentakisphosphate phosphatase activities of PPIP5Ks are 40-90% inhibited by phosphate within the 0-1 mM range; 1D-myo-inositol 5-diphosphate 1,2,3,4,6-pentakisphosphate phosphatase activities of PPIP5Ks are 40-90% inhibited by phosphate within the 0-1 mM range) [Gu 2017]; UNC10112646 (directly inhibits PPIP5K-catalyzed phosphorylation of 1D-myo-inositol 5-diphosphate 1,2,3,4,6-pentakisphosphate to 1D-myo-inositol 1,5-bis(diphosphate) 2,3,4,6-tetrakisphosphate) [Baughman 2016]
Inhibitors (-) in Homo sapiens: UNC10225498 (directly inhibits PPIP5K-catalyzed phosphorylation of 1D-myo-inositol 5-diphosphate 1,2,3,4,6-pentakisphosphate to 1D-myo-inositol 1,5-bis(diphosphate) 2,3,4,6-tetrakisphosphate) [Baughman 2016]
IC50 in Homo sapiens: 0.129 mM for 5-(phosphonoacetic acid ester)-1D-myo-inositol pentakisphosphate (pH and temperature not specified in the publication) [Riley 2012]; 0.391 mM for 2-O-benzyl-5-(phosphonoacetic acid ester)-1D-myo-inositol tetrakisphosphate (pH and temperature not specified in the publication) [Riley 2012]; 1.386 mM for 5-(phosphonoacetic acid ester)-1D-myo-inositol tetrakisphosphate (pH and temperature not specified in the publication) [Riley 2012]; 0.00014 mM for 5-O-alpha-phosphonoacetyl-myo-inositol 1,2,3,4,6-pentakisphosphate (inhibition of the 1,5-[PP]2-InsP4 dephosphorylation, pH 7.0, 37°C) [Wang 2014]; 0.00017 mM for 2,5-O-benzyl-myo-inositol 1,3,4,6-tetrakisphosphate (inhibition of the 1,5-[PP]2-InsP4 dephosphorylation, pH 7.0, 37°C) [Wang 2014]; 0.00042 mM for 2-O-benzyl-5-O-alpha-phosphonoacetyl-myo-inositol 1,3,4,6-tetrakisphosphate (inhibition of the 1,5-[PP]2-InsP4 dephosphorylation, pH 7.0, 37°C) [Wang 2014]; 0.00044 mM for 2-O-benzyl-myo-inositol 1,2,3,4,6-pentakisphosphate (inhibition of the 1,5-[PP]2-InsP4 dephosphorylation, pH 7.0, 37°C) [Wang 2014]; 0.0005 mM for 2-O-benzyl-5-O-diphosphate-myo-inositol 1,3,4,6-tetrakisphosphate (inhibition of the 1,5-[PP]2-InsP4 dephosphorylation, pH 7.0, 37°C) [Wang 2014]; 0.0024 mM for 5-O-alpha-diphosphate-myo-inositol 1,3,4,6-tetrakisphosphate (inhibition of the 1,5-[PP]2-InsP4 dephosphorylation, pH 7.0, 37°C) [Wang 2014]
KM in Homo sapiens: 0.0001 mM for 1D-myo-inositol 5-diphosphate pentakisphosphate (pH 6.2, 37°C, VIP1) [Fridy 2007]; 0.00019 mM for 1D-myo-inositol 5-diphosphate pentakisphosphate (pH 6.2, 37°C, VIP2) [Fridy 2007]; 0.000022 mM for 1,5-bis-diphospho-1D-myo-inositol 2,3,4,6-tetrakisphosphate (isoform PPIP5K2, in 20 mM HEPES-NaOH pH 7.2, 50 mM KCl, at 37°C) [Weaver 2013]; 0.00006 mM for 5-diphospho-1D-myo-inositol 1,2,3,4,6-pentakisphosphate (isoform PPIP5K2, in 20 mM HEPES-NaOH pH 7.2, 50 mM KCl, at 37°C) [Weaver 2013]; 0.00011 mM for 1-diphospho-1D-myo-inositol 2,3,4,5,6-pentakisphosphate (isoform PPIP5K2, in 20 mM HEPES-NaOH pH 7.2, 50 m MKCl, at 37°C) [Weaver 2013]; 0.0052 mM for ADP (isoform PPIP5K2, using 1-diphospho-1D-myo-inositol 2,3,4,5,6-pentakisphosphate as cosubstrate, in 20 mM HEPES-NaOH pH 7.2, 50 mM KCl, at 37°C) [Weaver 2013]; 0.022 mM for ATP (isoform PPIP5K2, using 5-diphospho-1D-myo-inositol 1,2,3,4,6-pentakisphosphate as cosubstrate, in 20 mM HEPES-NaOH pH 7.2, 50 mM KCl, at 37°C) [Weaver 2013]; 0.9 mM for ADP (isoform PPIP5K2, using 1,5-bis-diphospho-1D-myo-inositol 2,3,4,6-tetrakisphosphate as cosubstrate, in 20 mM HEPES-NaOH pH 7.2, 50 mM KCl, at 37°C) [Weaver 2013]
kcat in Homo sapiens: 4 s-1 for 1D-myo-inositol 5-diphosphate pentakisphosphate (pH 6.2, 37°C, VIP1) [Fridy 2007]; 38 s-1 for 1D-myo-inositol 5-diphosphate pentakisphosphate (pH 6.2, 37°C, VIP2) [Fridy 2007]; 0.002 s-1 for 1-diphospho-1D-myo-inositol 2,3,4,5,6-pentakisphosphate (isoform PPIP5K2, in 20 mM HEPES-NaOH pH 7.2, 50 m MKCl, at 37°C) [Weaver 2013]; 0.13 s-1 for 5-diphospho-1D-myo-inositol 1,2,3,4,6-pentakisphosphate (isoform PPIP5K2, in 20 mM HEPES-NaOH pH 7.2, 50 mM KCl, at 37°C) [Weaver 2013]; 0.19 s-1 for 1,5-bis-diphospho-1D-myo-inositol 2,3,4,6-tetrakisphosphate (isoform PPIP5K2, in 20 mM HEPES-NaOH pH 7.2, 50 mM KCl, at 37°C) [Weaver 2013]
kcat/KM in Homo sapiens: 0.037 mM-1 s-1 for ADP (isoform PPIP5K2, using 1-diphospho-1D-myo-inositol 2,3,4,5,6-pentakisphosphate as cosubstrate, in 20 mM HEPES-NaOH pH 7.2, 50 mM KCl, at 37°C) [Weaver 2013]; 0.21 mM-1 s-1 for ADP (isoform PPIP5K2, using 1,5-bis-diphospho-1D-myo-inositol 2,3,4,6-tetrakisphosphate as cosubstrate, in 20 mM HEPES-NaOH pH 7.2, 50 mM KCl, at 37°C) [Weaver 2013]; 5.9 mM-1 s-1 for ATP (isoform PPIP5K2, using 5-diphospho-1D-myo-inositol 1,2,3,4,6-pentakisphosphate as cosubstrate, in 20 mM HEPES-NaOH pH 7.2, 50 mM KCl, at 37°C) [Weaver 2013]; 17 mM-1 s-1 for 1-diphospho-1D-myo-inositol 2,3,4,5,6-pentakisphosphate (isoform PPIP5K2, in 20 mM HEPES-NaOH pH 7.2, 50 m MKCl, at 37°C) [Weaver 2013]; 2200 mM-1 s-1 for 5-diphospho-1D-myo-inositol 1,2,3,4,6-pentakisphosphate (isoform PPIP5K2, in 20 mM HEPES-NaOH pH 7.2, 50 mM KCl, at 37°C) [Weaver 2013]; 8500 mM-1 s-1 for 1,5-bis-diphospho-1D-myo-inositol 2,3,4,6-tetrakisphosphate (isoform PPIP5K2, in 20 mM HEPES-NaOH pH 7.2, 50 mM KCl, at 37°C) [Weaver 2013]
Specific activity in Homo sapiens: 0.007 µmol/min/mg (pH 7.2, 37°C, substrate 1D-myo-inositol 1,5-bis(diphosphate) 2,3,4,6-tetrakisphosphate) [Nair 2018]
Function in Homo sapiens: evolution (positional specificity of the mammalian and yeast VIP/diphosphoinositol pentakisphosphate kinase family of inositol phosphate kinases, overview. The mammalian and yeast VIP/PPIP5K family enzymes phosphorylate the 1/3-position of the inositol ring in vitro and in vivo, phylogenetic variability within the crown taxa in the structures of inositol pyrophosphates, overview) [Lin 2009]; physiological function (1D-myo-inositol 5-diphosphate 1,2,3,4,6-pentakisphosphate kinase activity is dominant when PPIP5K1 is expressed in intact cells. 1D-myo-inositol 1,5-bis(diphosphate) 2,3,4,6-tetrakisphosphate phosphatase activity prevails when the enzyme is isolated from its cellular environment. Exogenous expression of PPIP5K1 in Drosophila melanogaster S3 cells elevates levels of 1D-myo-inositol 5-diphosphate 1,2,3,4,6-pentakisphosphate and 1D-myo-inositol 1,5-bis(diphosphate) 2,3,4,6-tetrakisphosphate) [Nair 2018]; physiological function (levels of both 1D-myo-inositol 1,5-bis(diphosphate) 2,3,4,6-tetrakisphosphate and ATP decrease upon phosphate starvation and subsequently recover during phosphate replenishment) [Gu 2017]; a time-resolved, fluorescence resonance energy transfer ADP-assay is optimized. Inhibition is competitive with ATP [Baughman 2016]; physiological function (the enzyme synthesizes high-energy inositol pyrophosphates, which regulate cell function at the interface between cellular energy metabolism and signal transduction. Inhibition is competitive with ATP) [Baughman 2016]
Localisation in Homo sapiens: cytosol (primarily) [Fridy 2007]
Source tissue in Homo sapiens: brain [Choi 2007]; H-1299 cell [Lin 2009]; HCT-116 cell [Gu 2017]
Variants in Homo sapiens: VIP1 expression in mutant yeast restores IP7 synthesis [Fridy 2007]; D332A (catalytically inactive mutant of isozyme PPIP5K1) [Choi 2007]; construction of full-length recombinant human GSTIP6K1, plus either Saccharomyces cerevisiae GST fusion constructs comprising residues 1-387 of the human VIP1/PPIP5K1 kinase domain or residues 1-535 of the ScVip1 kinase domain [Lin 2009]; K248A (the mutant shows a reduction in 1D-myo-inositol hexakisphosphate-stimulated ATPase activity of isofom PPIP5K2. The mutant shows a significant reduction in the rate of 1D-myo-inositol phosphate-independent ATPase activity of isofom PPIP5K2) [Weaver 2013]; R213A (the mutant shows a reduction in 1D-myo-inositol hexakisphosphate-stimulated ATPase activity of isofom PPIP5K2) [Weaver 2013]; E192G (site-directed mutagenesis) [Wang 2014]; E192Q (site-directed mutagenesis) [Wang 2014]; K103A (site-directed mutagenesis) [Wang 2014]; K213A (site-directed mutagenesis) [Wang 2014]; K54A (site-directed mutagenesis) [Wang 2014]; construction of an N-terminally truncated mutant PPIP5K2KD comprising residues 41-366 [Wang 2014]; D332A (2.4-4fold larger net formation of 1D-myo-inositol 5-diphosphate 1,2,3,4,6-pentakisphosphate, but mutation nearly completely impaires its hydrolysis) [Gu 2017]; R388A (2.4-4fold larger net formation of 1D-myo-inositol 5-diphosphate 1,2,3,4,6-pentakisphosphate, but mutation nearly completely impaires its hydrolysis) [Gu 2017]; R837H (variant R837H segregates with DFNB100-associated hearing loss. Mutation reduces the phosphatase activity of PPIP5K2 and elevates its kinase activity) [Yousaf 2018]
Subunits in Homo sapiens: the enzyme contains a putative ATP-grasp kinase domain [Choi 2007]; x * 190000, SDS-PAGE, recombinant protein [Nair 2018]
Molecular weight in Homo sapiens: 138000 Da (about, isozyme PPIP5K2, mass spectrometry) [Choi 2007]; 160000 Da (about, isozyme PPIP5K1, mass spectrometry) [Choi 2007]
pH optimum in Homo sapiens: 6.2 (assay at) [Fridy 2007, Lin 2009]; 7.2 (assay at) [Choi 2007]; 7-7.5 (assay at) [Wang 2014]
Temperature optimum in Homo sapiens: 37 °C (assay at) [Fridy 2007, Choi 2007, Wang 2014]
Crystal structure in Homo sapiens: N-terminally truncated PPIP5K2 kinase mutant, residues 41-366, hanging drop vapor diffusion against a well buffer of 12% w/v PEG 3350, 20 mM MgCl2, 0.1 M HEPES, pH 7.0, 0,1 mM AMP-PNP, and 2 mM CdCl2 at 4°C, 3 days, 4°C, X-ray diffraction structure determination and analysis [Wang 2014]; the Lys248 side chain is rather centered on a position enabling an optimal pulling force applied to the leaving group along the reaction coordinate. The actions of Lys248 pulling forces are influenced by substrate binding. Residue Glu192 makes a specific contribution to the ability of PPIP5K2 to significantly reduce the entropy toll for the catch-and-pass reaction mechanism [An 2019]
Cloning in Homo sapiens: gene VIP1, DNA and amino acid sequence determination and analysis, VIP1 expression in mutant yeast, functional expression of CFP- or GST-tagged VIP1 in HEK-293T cells [Fridy 2007]; gene VIP2, DNA and amino acid sequence determination and analysis, functional expression of CFP- or GST-tagged VIP2 in HEK-293T cells [Fridy 2007]; functional overexpression of isozymes PPIP5K1 and PPIP5K2 in HEK-293 cells, expression of isozyme PPIP5K1 in Escherichia coli [Choi 2007]; expression of wild-type Saccharomyces cerevisiae Vip1 kinase domain and of mutant Vip1 fused to human GSTIP6K1 as GST-tagged proteins in bacteria [Lin 2009]; expressed in Escherichia coli BL21(DE3) cells [Weaver 2013]; recombinant expression of wild-type and mutant enzymes [Wang 2014]; expression in Drosophila melanogaster [Nair 2018]
Purification in Homo sapiens: recombinant FLAG-tagged or untagged isozymes PPIP5K1 and PPIP5K2 from HEK-293 cells and isozyme PPIP5K1 from Escherichia coli, respectively [Choi 2007]; recombinant GST-tagged wild-type Saccharomyces cerevisiae Vip1 kinase domain and mutant Vip1 fused to human GSTIP6K1 from bacteria [Lin 2009]; GSTrap HP column chromatography [Weaver 2013]; recombinant wild-type and truncated mutant enzymes [Wang 2014]
Application in Homo sapiens: medicine (transition variant R837H segregates with DFNB100-associated hearing loss) [Yousaf 2018]
Names used in Homo sapiens: diphosphoinositol pentakisphosphate kinase [Fridy 2007, Choi 2007, Lin 2009, Riley 2012]; IP7 kinase [Fridy 2007]; cf. EC 2.7.4.21 [Fridy 2007, Wang 2014]; PP-IP5 kinase [Fridy 2007]; VIP1 [Fridy 2007]; VIP2 [Fridy 2007]; PP-InsP5 kinase [Choi 2007, Riley 2012]; PPIP5K [Choi 2007, Lin 2009]; PPIP5K1 [Choi 2007, Gu 2017]; the enzyme belongs to the VIP/diphosphoinositol pentakisphosphate kinase, PPIP5K, family of inositol phosphate kinases [Lin 2009]; VIP [Lin 2009]; diphosphoinositol pentakisphosphate kinase 2 [Weaver 2013, Wang 2014]; PPIP5K2 (isoform) [Weaver 2013, Riley 2012]; PPIP5K2 [Wang 2014, Gu 2017, Baughman 2016]; PPIP5K1 (cf. EC 2.7.4.21) [Nair 2018]; PPIP5K2 (cf. EC 2.7.4.21) [Yousaf 2018, An 2019]

Protein in Rattus norvegicus: male Sprague-Dawley [Voglmaier 1996, Huang 1998]; studied in [Shears 1995]; Ppip5k1 (P0C644) [Choi 2007]
Natural substrates and products in Rattus norvegicus: ATP + 5-diphospho-1D-myo-inositol-pentakisphosphate -> ADP + bis(diphospho)-1D-myo-inositol tetrakisphosphate [Voglmaier 1996, Huang 1998, Shears 1995]; ATP + 1D-myo-inositol 5-diphosphate pentakisphosphate -> ADP + 1D-myo-inositol bisdiphosphate tetrakisphosphate ((PP)2-InsP4 synthesis pathway, overview) [Choi 2007]
Substrates and products in Rattus norvegicus: ADP + 1D-myo-inositol 1,5-bis(diphosphate) 2,3,4,6-tetrakisphosphate -> ATP + 1D-myo-inositol 5-diphosphate 1,2,3,4,6-pentakisphosphate [Huang 1998]; ADP + diphosphoinositol pentakisphosphate -> ATP + ? (enzyme has ATP synthase activity) [Huang 1998]; ATP + 1D-myo-inositol 5-diphosphate pentakisphosphate -> ADP + 1D-myo-inositol bisdiphosphate tetrakisphosphate [Choi 2007]
Cofactors in Rattus norvegicus: ATP [Choi 2007]
Inhibitors (-) in Rattus norvegicus: F- (50% inhibition at 0.03 mM) [Shears 1995]
KM in Rattus norvegicus: 0.7 mM for diphosphoinositol pentakisphosphate (pH 6.8, 37°C) [Huang 1998]; 1.39 mM for ADP (pH 6.8, 37°C) [Huang 1998]; 1.89 mM for ATP (pH 6.8, 37°C) [Huang 1998]; 1.94 mM for 1D-myo-inositol 1,5-bis(diphosphate) 2,3,4,6-tetrakisphosphate (pH 6.8, 37°C) [Huang 1998]
Source tissue in Rattus norvegicus: brain [Voglmaier 1996, Huang 1998, Choi 2007]; AR4-2J cell [Shears 1995]; liver [Shears 1995]
Subunits in Rattus norvegicus: monomer (1 * 56000, SDS-PAGE) [Huang 1998]; dimer (the enzyme contains a putative ATP-grasp kinase domain) [Choi 2007]
Molecular weight in Rattus norvegicus: 56000 Da (SDS-PAGE) [Huang 1998]; 60000 Da (gel filtration) [Huang 1998]; 160000 Da (about, isozyme PPIP5K1, mass spectrometry) [Choi 2007]; 200000 Da (sucrose density gradient centrifugation) [Choi 2007]; 400000 Da (gel filtration) [Choi 2007]
pH optimum in Rattus norvegicus: 6.8 [Huang 1998]; 7.2 (assay at) [Choi 2007]
pH range in Rattus norvegicus: 5.5-8.5 (half maximal acitvity at pH 5.5 and pH 8.5) [Huang 1998]
Temperature optimum in Rattus norvegicus: 37 °C [Huang 1998]; 37 °C (assay at) [Choi 2007]
Temperature range in Rattus norvegicus: 25-40 °C (70% activity at 25°C and 40°C) [Huang 1998]
Thermal stability in Rattus norvegicus: 4 °C (complete loss of activity within 18 h) [Huang 1998]
Storage in Rattus norvegicus: -20°C, 50% loss of activity in 20% glycerol after 1 week [Huang 1998]; -70°C, no loss of activity in 20% glycerol for 3 months [Huang 1998]; 4°C, complete loss of activity within 18 h [Huang 1998]
Cloning in Rattus norvegicus: DNA and amino acid sequence determination and analysis [Choi 2007]
Purification in Rattus norvegicus: native PPIP5K1 from rat brain by anion exchange and heparin affinity chromatography, followed by nickel affinity chromatography and sucrose gradient centrifugation [Choi 2007]
Names used in Rattus norvegicus: diphosphoinositol pentakisphosphate kinase [Choi 2007]; PP-InsP5 kinase [Choi 2007]; PPIP5K [Choi 2007]

Protein in Saccharomyces cerevisiae: studied in [Lin 2009]
Natural substrates and products in Saccharomyces cerevisiae: 1-diphospho-1D-myo-inositol 2,3,4,5,6-pentakisphosphate + ATP -> 1,5-bisdiphospho-1D-myo-inositol 2,3,4,6-tetrakisphosphate + ADP [Lin 2009]; 3-diphospho-1D-myo-inositol 1,2,4,5,6-pentakisphosphate + ATP -> 3,5-bisdiphospho-1D-myo-inositol 1,2,4,6-tetrakisphosphate + ADP [Lin 2009]; 5-diphospho-1D-myo-inositol 1,2,3,4,6-pentakisphosphate + ATP -> 3,5-bisdiphospho-1D-myo-inositol 1,2,4,6-tetrakisphosphate + ADP [Lin 2009]
Substrates and products in Saccharomyces cerevisiae: recombinant Vip1 kinase domain catalyzes 5-diphospho-1D-myo-inositol 1,2,3,4,6-pentakisphosphate formation from inositol hexakisphosphate. NMR substrate and product analysis, overview [Lin 2009]
Cofactors in Saccharomyces cerevisiae: ATP [Lin 2009]
Metals and ions in Saccharomyces cerevisiae: Mg2+ (required) [Lin 2009]
Function in Saccharomyces cerevisiae: evolution (positional specificity of the mammalian and yeast VIP/diphosphoinositol pentakisphosphate kinase family of inositol phosphate kinases, overview. The mammalian and yeast VIP/PPIP5K family enzymes phosphorylate the 1/3-position of the inositol ring in vitro and in vivo, phylogenetic variability within the crown taxa in the structures of inositol pyrophosphates, overview) [Lin 2009]; physiological function (the yeast VIP/PPIP5K family enzymes phosphorylate the 1/3-position of the inositol ring in vitro and in vivo, and convert inositol hexakisphosphate to 1/3-diphosphoinositol pentakisphosphate with determination of unequivocally 1/3,5-(PP)2-IP4 is the isomeric structure of the bis-diphosphoinositol tetrakisphosphate) [Lin 2009]
Variants in Saccharomyces cerevisiae: construction of full-length recombinant human GSTIP6K1, plus either GST fusion constructs comprising residues 1-387 of the human VIP1/PPIP5K1 kinase domain or residues 1-535 of the ScVip1 kinase domain [Lin 2009]
pH optimum in Saccharomyces cerevisiae: 6.2 (assay at) [Lin 2009]
Cloning in Saccharomyces cerevisiae: expression of wild-type Saccharomyces cerevisiae Vip1 kinase domain and of mutant Vip1 fused to human GSTIP6K1 as GST-tagged proteins in bacteria [Lin 2009]
Purification in Saccharomyces cerevisiae: recombinant GST-tagged wild-type Saccharomyces cerevisiae Vip1 kinase domain and mutant Vip1 fused to human GSTIP6K1 from bacteria [Lin 2009]
Names used in Saccharomyces cerevisiae: diphosphoinositol pentakisphosphate kinase [Lin 2009]; the enzyme belongs to the VIP/diphosphoinositol pentakisphosphate kinase, PPIP5K, family of inositol phosphate kinases [Lin 2009]; PPIP5K [Lin 2009]; VIP [Lin 2009]

Protein in Mesocricetus auratus: studied in [Safrany 2004]
Natural substrates and products in Mesocricetus auratus: ATP + 5-diphospho-1D-myo-inositol pentakisphosphate -> ADP + bis(diphospho)-1D-myo-inositol tetrakisphosphate (bis(diphospho)-1D-myo-inositol tetrakisphosphate specifically impedes protein trafficking, no regulation by extracellular signal-regulated kinase or phopholipase D) [Safrany 2004]
Substrates and products in Mesocricetus auratus: ATP + 5-diphospho-1D-myo-inositol pentakisphosphate -> ADP + bis(diphospho)-1D-myo-inositol tetrakisphosphate [Safrany 2004]
Cofactors in Mesocricetus auratus: ATP [Safrany 2004]
Activators (+) in Mesocricetus auratus: monoperoxo(picolinato)oxovanadate(V) (15fold activation) [Safrany 2004]; sorbitol (rapid activation in vivo) [Safrany 2004]; sucrose (rapid activation in vivo) [Safrany 2004]
Inhibitors (-) in Mesocricetus auratus: chlorpromazine (inhibition in vivo) [Safrany 2004]; genistein (rapid inhibition in vivo) [Safrany 2004]; no in vivo inhibition by wortmannin, SB203580, i.e. 4-(4-fluorophenyl)-2-(4-methylsulfinylphenyl)-5-(4-pyridyl)1H-imidazole, PD98059, i.e. 2'-amino-3'-methoxyflavone, rapamycin, dephostatin, okadaic acid, herbimycin, K-252a, i.e. methyl-(9S,12R)-epoxy-1H-diinodolo[1,2,3-fg:3',2',1'-kI]pyrrolo[3,4-i][1,6]benzodiazocine-2,3,9,10,11,12-hexahydro-(10R)-hydroxy-9-methyl-1-oxo-10-carboxylate, and KN-93, i.e. 2-[N-(4-chlorocinnamoyl)-N-methylbenzylamine] [Safrany 2004]; N-(6-Aminohexyl)-5-chloro-1-naphthalenesulfonamide (i.e. W-7, rapid inhibition in vivo) [Safrany 2004]
Source tissue in Mesocricetus auratus: cell culture [Safrany 2004]; DDT1-MF-2 cell (smooth muscle cell line) [Safrany 2004]; smooth muscle [Safrany 2004]

References:
[Voglmaier 1996] Voglmaier, S.M.; Bembenek, M.E.; Kaplin, A.I.; Dorman, G.; Olszewski, J.D.; Prestwich, G.D.; Snyder, S.H. Purified inositol hexakisphosphate kinase is an ATP synthase: diphosphoinositol pentakisphosphate as a high-energy phosphate donor (1996), Proc. Natl. Acad. Sci. USA, 93, 4305-4310.
[Huang 1998] Huang, C.F.; Voglmaier, S.M.; Bembenek, M.E.; Saiardi, A.; Snyder, S.H. Identification and purification of diphosphoinositol pentakisphosphate kinase, which synthesizes the inositol pyrophosphate bis(diphospho)inositol tetrakisphosphate (1998), Biochemistry, 37, 14998-15004.
[Shears 1995] Shears, S.B.; Ali, N.; Craxton, A.; Bembenek, M.E. Synthesis and metabolism of bis-diphosphoinositol tetrakisphosphate in vitro and in vivo (1995), J. Biol. Chem., 270, 10489-10497.
[Safrany 2004] Safrany, S.T. Protocols for regulation and study of diphosphoinositol polyphosphates (2004), Mol. Pharmacol., 66, 1585-1591.
[Fridy 2007] Fridy, P.C.; Otto, J.C.; Dollins, D.E.; York, J.D. Cloning and characterization of two human VIP1-like inositol hexakisphosphate and diphosphoinositol pentakisphosphate kinases (2007), J. Biol. Chem., 282, 30754-30762.
[Choi 2007] Choi, J.H.; Williams, J.; Cho, J.; Falck, J.R.; Shears, S.B. Purification, sequencing, and molecular identification of a mammalian PP-InsP5 kinase that is activated when cells are exposed to hyperosmotic stress (2007), J. Biol. Chem., 282, 30763-30775.
[Lin 2009] Lin, H.; Fridy, P.C.; Ribeiro, A.A.; Choi, J.H.; Barma, D.K.; Vogel, G.; Falck, J.R.; Shears, S.B.; York, J.D.; Mayr, G.W. Structural analysis and detection of biological inositol pyrophosphates reveal that the family of VIP/diphosphoinositol pentakisphosphate kinases are 1/3-kinases (2009), J. Biol. Chem., 284, 1863-1872.
[Weaver 2013] Weaver, J.D.; Wang, H.; Shears, S.B. The kinetic properties of a human PPIP5K reveal that its kinase activities are protected against the consequences of a deteriorating cellular bioenergetic environment (2013), Biosci. Rep., 33, e00022.
[Riley 2012] Riley, A.M.; Wang, H.; Weaver, J.D.; Shears, S.B.; Potter, B.V. First synthetic analogues of diphosphoinositol polyphosphates: interaction with PP-InsP5 kinase (2012), Chem. Commun. (Camb. ), 48, 11292-11294.
[Wang 2014] Wang, H.; Godage, H.Y.; Riley, A.M.; Weaver, J.D.; Shears, S.B.; Potter, B.V. Synthetic inositol phosphate analogs reveal that PPIP5K2 has a surface-mounted substrate capture site that is a target for drug discovery (2014), Chem. Biol., 21, 689-699.
[Nair 2018] Nair, V.; Gu, C.; Janoshazi, A.; Jessen, H.; Wang, H.; Shears, S. Inositol pyrophosphate synthesis by diphosphoinositol pentakisphosphate kinase-1 is regulated by phosphatidylinositol(4,5)bisphosphate (2018), Biosci. Rep., 38, BSR20171549 .
[Gu 2017] Gu, C.; Nguyen, H.N.; Hofer, A.; Jessen, H.J.; Dai, X.; Wang, H.; Shears, S.B. The significance of the bifunctional kinase/phosphatase activities of diphosphoinositol pentakisphosphate kinases (PPIP5Ks) for coupling inositol pyrophosphate cell signaling to cellular phosphate homeostasis (2017), J. Biol. Chem., 292, 4544-4555 .
[Yousaf 2018] Yousaf, R.; Gu, C.; Ahmed, Z.M.; Khan, S.N.; Friedman, T.B.; Riazuddin, S.; Shears, S.B.; Riazuddin, S. Mutations in diphosphoinositol-pentakisphosphate kinase PPIP5K2 are associated with hearing loss in human and mouse (2018), PLoS Genet., 14, e1007297 .
[Baughman 2016] Baughman, B.M.; Wang, H.; An, Y.; Kireev, D.; Stashko, M.A.; Jessen, H.J.; Pearce, K.H.; Frye, S.V.; Shears, S.B. A High-throughput screening-compatible strategy for the identification of inositol pyrophosphate kinase inhibitors (2016), PLoS ONE, 11, e0164378 .
[An 2019] An, Y.; Jessen, H.J.; Wang, H.; Shears, S.B.; Kireev, D. Dynamics of substrate processing by PPIP5K2, a versatile catalytic machine (2019), Structure, 27, 1022-1028 .